Reaction: 2 a reduced ferredoxin [iron-sulfur] cluster (MNXM169) + 2 H(+) (MNXM1) + 3'-hydroxyechinenone (MNXM734800) + O2 (MNXM735438) = 2 an oxidized ferredoxin [iron-sulfur] cluster (MNXM178) + all-trans-adonixanthin (MNXM3897) + H2O (WATER)
Mass and charge balanced.
Compounds:
- a reduced ferredoxin [iron-sulfur] cluster (MNXM169; metacycM:Reduced-ferredoxins), Fe2S2*8, charge 1, SMILES [*][*][Fe+2]1([*][*])[S-2][Fe+3]([*][*])([*][*])[S-2]1
- H(+) (MNXM1; mnx:PROTON), H, charge 1, SMILES [H+]
- 3'-hydroxyechinenone (MNXM734800; chebi:80214), C40H54O2, charge 0, SMILES CC1=C(/C=C/C(C)=C/C=C/C(C)=C/C=C/C=C(C)/C=C/C=C(C)/C=C/C2=C(C)C(=O)CCC2(C)C)C(C)(C)C[C@H](O)C1
- O2 (MNXM735438; chebi:15379), O2, charge 0, SMILES O=O
- an oxidized ferredoxin [iron-sulfur] cluster (MNXM178; metacycM:Oxidized-ferredoxins), Fe2S2*8, charge 2, SMILES [*][*][Fe+3]1([*][*])[S-2][Fe+3]([*][*])([*][*])[S-2]1
- all-trans-adonixanthin (MNXM3897; chebi:80217), C40H54O3, charge 0, SMILES CC1=C(/C=C/C(C)=C/C=C/C(C)=C/C=C/C=C(C)/C=C/C=C(C)/C=C/C2=C(C)C(=O)[C@@H](O)CC2(C)C)C(C)(C)C[C@H](O)C1
- H2O (WATER; mnx:WATER), H2O, charge 0, SMILES [H]O[H]

The same reaction in each source database:
- KEGG: 3'-Hydroxyechinenone + 2 Reduced ferredoxin + H+ + Oxygen <=> Adonixanthin + 2 Oxidized ferredoxin + H2O

Names: 3'-hydroxyechinenone,reduced ferredoxin [iron-sulfur] cluster:oxygen 3-oxidoreductase; beta-carotene 3-hydroxylase
EC numbers: 1.14.15.24 (beta-carotene 3-hydroxylase)
Source identifiers: KEGG R07569
MetaNetX MNXR149988
